Ortholog: AraC family transcriptional regulator, transcriptional activator of the genes for pyochelin and ferripyochelin receptors
KEGG ortholog K12243
Symbol: pchR

## Functional classification
* KEGG Orthology (KO) > Brite Hierarchies > Protein families: genetic information processing > Transcription factors
* Transcription factors > Prokaryotic type > Helix-turn-helix > AraC family

## Genes in model organisms
* Pseudomonas aeruginosa PAO1: pchR

## Cross-references
* COG: COG2207

## References
* Heinrichs DE and Poole K. Cloning and sequence analysis of a gene (pchR) encoding an AraC family activator of pyochelin and ferripyochelin receptor synthesis in Pseudomonas aeruginosa. J Bacteriol 175:5882-9 (1993) PMID:8397186
